Curated chemical-gene interactions, Comparative Toxicogenomics Database
Organism: Homo sapiens

The compound results in increased activity of protein:
- MAPK1, MAPK3 (PMID 20110751)

Interactions in context:
- BHMT protein results in increased metabolism of the compound (PMID 18230605)
- Methionine inhibits the reaction [BHMT protein results in increased metabolism of the compound] (PMID 18230605)
- BHMT2 protein results in increased metabolism of the compound (PMID 18230605)
- Methionine inhibits the reaction [BHMT2 protein results in increased metabolism of the compound] (PMID 18230605)
- S-Adenosylmethionine inhibits the reaction [BHMT2 protein results in increased metabolism of the compound] (PMID 18230605)

Compound: Vitamin U (MeSH D014814)
